ZDB-PUB-190615-11
Organism: Danio rerio
Type: Gene Ontology causal activity model

Activities:
1. activity of arfgef2 [mutant phenotype: PMID 31199673]
   is causally upstream of or within, positive effect (+) angioblast cell migration [mutant phenotype: PMID 31199673]
2. activity of arfgef2 [mutant phenotype: PMID 31199673]
   is causally upstream of or within, positive effect (+) cell migration involved in sprouting angiogenesis [mutant phenotype: PMID 31199673]

Gene products: arfgef2